# Crataegolic acid
KEGG compound C16939
Also called: Masilinic acid

Properties:
* Formula: C30H48O4
* Exact mass: 472.3553
* Mol weight: 472.70

Classification:
* Lipids > PR  Prenol lipids > PR01 Isoprenoids > PR0106 C30 isoprenoids (triterpenes) > PR010618 Taraxastane, ursane and bauerane triterpenoids
* Phytochemical compounds > Terpenoids > Triterpenoids (C30) > Ursanes

Cross-references:
* CAS: 4373-41-5
* PubChem: 96023428
* ChEBI: 66682
* LIPIDMAPS: LMPR0106180014
* KNApSAcK: C00030742
* J-GLOBAL: J22.580K
